Serrated neoplasia pathway as an alternative route of colorectal cancer carcinogenesis
Serrated neoplasia pathway as an alternative route of colorectal cancer carcinogenesis. Soon Young Kim, et al. Intest Res. 2018 Jul;16(3):358-365. PMC6077295, F2

. Simplified models of the sessile and traditional serrated pathways. MVHP, microvesicular hyperplastic polyp; GCHP, goblet cell-rich hyperplastic polyp; IGFBT7, insulin-like growth factor-binding protein 7; SSA/P, sessile serrated adenoma/polyp; TSA, traditional serrated adenoma; TSG, tumor suppressor gene; hMLH1, human MutL homolog 1; MGMT, O-6-methylguanine-DNA methyltransferase; SSA/P-D, SSA/polyp with dysplasia; TSA-D, TSA with dysplasia; SAC, serrated adenocarcinoma; meth, methylation; MSS, microsatellite stable; CIMP-H, CpG island methylator phenotype-high; MSI, microsatellite instability; CIMP-L, CpG island methylator phenotype-low.

Text mining of the figure suggests these Homo sapiens genes: BRAF, KRAS, IGFBP7, MGMT
